A neural model of normal and abnormal learning and memory consolidation: adaptively timed conditioning, hippocampus, amnesia, neurotrophins, and consciousness
A neural model of normal and abnormal learning and memory consolidation: adaptively timed conditioning, hippocampus, amnesia, neurotrophins, and consciousness. Daniel J. Franklin, et al. Cogn Affect Behav Neurosci. 2017;17(1):24-76. PMC5272895, F4

(a) The simplest Cognitive-Emotional-Motor (CogEM) model: Three types of interacting representations (sensory, S; drive, D; and motor, M) that control three types of learning (conditioned reinforcer, incentive motivational, and motor) help to explain many reinforcement learning data. (b) In order to work well, a sensory representation S must have (at least) two successive stages, S(1) and S(2), so that sensory events cannot release actions that are motivationally inappropriate. The two successive stages of a sensory representation S are interpreted to be in the appropriate sensory cortex (corresponds to S(1)) and the prefrontal cortex, notably the orbitofrontal cortex (corresponds to S(2)). The prefrontal stage requires motivational support from a drive representation D such as amygdala, to be fully effective, in the form of feedback from the incentive motivational learning pathway. Amydgala inputs to prefrontal cortex cause feedback from prefrontal cortex to sensory cortex that selectively amplifies and focuses attention upon motivationally relevant sensory events, and thereby “attentionally blocks” irrelevant cues. [Reprinted with permission from Grossberg and Seidman ().] (c) The amygdala and basal ganglia work together, embodying complementary functions, to provide motivational support, focus attention, and release contextually appropriate actions to achieve valued goals. For example, the basal ganglia substantia nigra pars compacta (SNc) releases Now Print learning signals in response to unexpected rewards or punishments, whereas the amygdala generates incentive motivational signals that support the attainment of expected valued goal objects. The MOTIVATOR model circuit diagram shows cognitive-emotional interactions between higher-order sensory cortices and an evaluative neuraxis composed of the hypothalamus, amygdala, basal ganglia, and orbitofrontal cortex [Reprinted with permission from Dranias et al. ()]
